The Synuclein (Synuclein) Family (TC 1.C.77)
============================================

Transporter Classification Database family. Class 1: Channels/Pores; subclass 1.C: Pore-Forming Toxins (Proteins and Peptides). 3 transport systems.

1.C.77.1.1  α-synuclein (140 aas). In addition to β-amyloid, the cellular prion protein, PrPC binds α-synuclein, which is responsible for neurodegenerative synucleopathies (Urrea et al. 2017). β-barrel channels such as α-hemolysin may serve as sensitive probes of α-synuclein (α-syn) interactions with membranes as well as model systems for studies of channel-assisted protein transport (Gurnev et al. 2014). α-synuclein interacts with membranes to affect Ca2+ signalling, and the oligomeric β-sheet-rich α-synuclein leads to Ca2+ dysregulation and Ca2+-dependent cell death (Angelova et al. 2016).
  Example: α-synuclein of Homo sapiens (EAX06036) [Animals]
  Substrates: molecule
  Protein: SNCA (P37840) - Alpha-synuclein - Homo sapiens (Human) - Cytoplasm
  Structures: 1XQ8, 2JN5, 2KKW, 2M55, 2X6M, 3Q25, 3Q26, 3Q27, 3Q28, 3Q29, 4BXL, 4R0U, 4R0W, 4RIK, 4RIL, 4ZNN, 5CRW, 2N0A, 6A6B, 6CT7, 6CU7, 6CU8, 6FLT, 6H6B, 6I42, 6L1T, 6L1U, 6L4S, 6LRQ, 6OSJ, 6OSL, 6OSM, 6PEO, 6PES, 6RT0, 6RTB, 6SST, 6SSX, 6UFR, 6XYO, 6XYP, 6XYQ
  OMIM: 127750, 163890, 168600, 168601, 605543
  PMIDs: 8248242, 7601450, 7802671, 11156617, 14702039, 15489334, 10617630, 10852916, 11821392, 12859192, 12859200, 12558071, 12893833, 15615727, 9197268, 9462735, 14755719, 15498564
  Pfam: PF01387

1.C.77.1.2  β-synuclein of 134 aas. The expression of β-synuclein can be regulated by Ca2+-dependent protein kinase G (PKG)-activation via stimulation of NMDA receptors (TC# 1.A.10) and voltage-operated Ca2+ channels (TC# 1.A.1) in the endoplasmic reticulum in the dorsal striatum (Yang and Choe 2014). Also forms a complex with the Slick/Slack channel, presumably to regulate its channel activity (Rizzi et al. 2015).
  Example: beta-synuclein of Homo sapiens
  Protein: SNCB (Q16143) - Beta-synuclein - Homo sapiens (Human) - Cytoplasm

1.C.77.1.3  γ-synuclein, of 127 aas, (also designated synuclein-γ (SNCG) is implicated in both neurodegenerative diseases and cancer. Overexpression of SNCG in cancer cells is linked to tumor progression and chemoresistance (Liu et al. 2016).
  Example: gamma-synuclein of Homo sapiens
  Protein: SNCG (O76070) - Gamma-synuclein - Homo sapiens (Human) - Cytoplasm